PSLNR (Homo sapiens): relations recorded in Comparative Toxicogenomics Database

PSLNR is affected by benzo[a]pyrene [PMID 30157460].